# Creb3l3 (cAMP responsive element binding protein 3-like 3)

Organism: Mus musculus
Source: PhosphoSitePlus regulatory sites

Modified sites with a known effect (1):
- K290 ubiquitylation: RKVLHLEkQNLSLLE | domain bZIP_1 | function: protein degradation | PMID 30389664

Protein type: Membrane protein, integral; Transcription factor
UniProt: Q91XE9
